Hedamycin biosynthetic gene cluster (DoBISCUIT) (part 2 of 2)

Organism: Streptomyces griseoruber; strain ATCC 15422

- orfH5 (Heda_00170, AY196994 27197-26379, -): putative transcriptional regulator. SARP family; 4.1 transcriptional regulator
  note: orf16
  PMID 15271354: The hedamycin locus implicates a novel aromatic PKS priming mechanism. (Chem Biol. , 2004) Curator's comment: hedamycinの生合成gene clusterの報告。 orfH5: Regulatory protein 配列解析のみ。 SARP familyのtranscriptional activatorsに似ている。 Related Reference ACC P25047 NITE Adria_00210 PmId PMID 1729206: Regulation of secondary metabolism in Streptomyces spp. and overproduction of daunorubicin in Streptomyces peucetius. (J Bacteriol. , 1992) PMID 7868593: Functional characterization and transcriptional analysis of the dnrR1 locus, which controls daunorubicin biosynthesis in Streptomyces peucetius. (J Bacteriol. , 1995) PMID 8971703: Purification and characterization of the DNA-binding protein DnrI, a transcriptional factor of daunorubicin biosynthesis in Streptomyces peucetius. (Mol Microbiol. , 1996) PMID 16545946: Feedback regulation of doxorubicin biosynthesis in Streptomyces peucetius. (Res Microbiol. , 2006) PMID 20529134: Modulation of dnrN expression by intracellular levels of DnrO and daunorubicin in Streptomyces peucetius. (FEMS Microbiol Lett. , 2010) PMID 20158521: Daunorubicin efflux in Streptomyces peucetius modulates biosynthesis by feedback regulation. (FEMS Microbiol Lett. , 2010) Curator's comment: Blast 4th, id53%, 2e-68 Streptomyces peucetius_dnrI Regulatory protein dnrI [Adria_00210]transcriptional activator -- [PMID: 1729206](1992) ATCC 29050 strainでdnrI を不活化したら、RHO産生とdaunorubicin (DNR)産生ができなくなり、DNRへの抵抗性が著しく減った。 --- 同じ著者らの続報。 [PMID: 7868593](1995) dnrI::aphII mu
- orfH4 (Heda_00180, AY196994 28587-27493, -): hypothetical protein. 5.4 hypothetical protein
  note: orf15
  PMID 15271354: The hedamycin locus implicates a novel aromatic PKS priming mechanism. (Chem Biol. , 2004) Curator's comment: hedamycinの生合成gene clusterの報告。 orfH4: Hypothetical protein
- hedK (Heda_00190, AY196994 28743-29423, +): putative NDP-hexose epimerase. alpha-L-N,N-dimethylvancosamine; 2.3 modification addition of sugar moiety; EC 5.1.3.-
  note: orf14
  PMID 15271354: The hedamycin locus implicates a novel aromatic PKS priming mechanism. (Chem Biol. , 2004) Curator's comment: hedamycinの生合成gene clusterの報告。 hedK: 3,5-Epimerase 配列解析のみ。 alpha-L-N,N-dimethylvancosamine (3-dimethylamino-2,3,6-trideoxy-3-C-methyl-alpha-L-lyxo-hexopyranose)の生合成での異性化に割り当てられている。 参照しているのはvancomycin gene clusterでのdTDP-L-vancosamine生合成経路。 Related Reference ACC Q9S0P2 NITE Aver_00150 PmId PMID 11451669: Insights about the biosynthesis of the avermectin deoxysugar L-oleandrose through heterologous expression of Streptomyces avermitilis deoxysugar genes in Streptomyces lividans. (Chem Biol. , 2001) Curator's comment: Blast 17th, id59%, 6e-58 Streptomyces avermitilis_aveBV(avrF) dTDP-4-keto-6-deoxyhexose 3,5-epimerase [Aver_00150]NDP-hexose 5-epimerase Table1. avrF/aveBV: dTDP-4-keto-6-deoxyglucose 3-epimerase  (本文を読むと5-epimeraseの間違いと思われる。) S.lividansでS.avermitilis avrBCDEFGHIを発現させて外因性aglyconeと反応させて産物解析。 delta-avrFな発現株では、C-13にD-olivoseが1つbeta-glycoside結合したavermectin A1a3を産生する。 avermectin A1a3を産生できるのはdelta-avrFのみ。 C-3での立体化学は最終的に3-O-methyltransferaseによって決定されるので、AvrF proteinは5-epimeraseであって3,5-epimeraseではない。
- hedJ (Heda_00200, AY196994 29467-30606, +): putative C-glycosyltransferase. 2.3 modification addition of sugar moiety
  note: orf13
  PMID 15271354: The hedamycin locus implicates a novel aromatic PKS priming mechanism. (Chem Biol. , 2004) Curator's comment: hedamycinの生合成gene clusterの報告。 hedJ: Glycosyltransferase 配列解析のみ。Figure 2だとORFの向きが逆。 C-glycosyltransferasesの候補。 medermycin生合成でangolosamine移動を担うC-glycosyltransferaseであるMed-Orf8にとても似ている。 HedJ and HedLには、主にO-glycosyltransferasesに制限されているputative general base Asp残基が保存されていない。 普通はAla(A), Val(V), and Ile(I)のような非極性残基で置換されるが、HedJとGra-Orf14はLys(K)で置換されている。 C-glycosyltransferメカニズムについて検討あり。 Related Reference ACC Q70J67 NITE Chro_00310 PmId PMID 16391039: Deoxysugar transfer during chromomycin A3 biosynthesis in Streptomyces griseus subsp. griseus: new derivatives with antitumor activity. (Appl Environ Microbiol. , 2006) Curator's comment: Blast 3rd, 45%, 7e-60 Streptomyces griseus subsp. griseus_cmmGII Glycosyltransferase [Chro_00310]D-oliose glycosyltransferase chromomycin gene clusterにある4つのGTs gene (cmmGI, cmmGII, cmmGIII, and cmmGIV)の不活化mutant作製、産物解析。 cmmGII mutantはposition 8でのdisaccharide鎖を欠いた4環化合物産生。 ammGI mutantはposition 8でのdisaccharide鎖の2つめの糖を欠いた3環化合物を産生。 よって、生合成中間体prechromomycin A3の8 positionへCmmGIIが1つめ、CmmGIが2つめのD-oliosyl基を取り込むことによりdisaccharideの形成を担う。 ACC Q9ZGC0 NITE Lando_00200 PmId PMID 15977274: LanGT2 Catalyzes the First Glycosylation Step during landomycin A biosynthesis. (Chembiochem. , 2005) PMID 21513888: Rational design of an aryl-C-glycoside catalyst from a natural product O-glycosyltransferase. (Chem Biol. , 2011) Curator's comment: Blast 9th, id38
- hedI (Heda_00210, AY196994 30644-31621, +): putative NDP-hexose C-4 ketoreductase. 2.3 modification addition of sugar moiety
  note: orf12
  PMID 15271354: The hedamycin locus implicates a novel aromatic PKS priming mechanism. (Chem Biol. , 2004) Curator's comment: hedamycinの生合成gene clusterの報告。 hedI: 4,6-Hexoseketoreductase 配列解析のみ。Figure 2だとORFの向きが逆。 alpha-L-N,N-dimethylvancosamine (3-dimethylamino-2,3,6-trideoxy-3-C-methyl-alpha-L-lyxo-hexopyranose)の生合成での4-KRに割り当てられている。 参照しているのはvancomycin gene clusterでのdTDP-L-vancosamine生合成経路。 Related Reference ACC O33708 NITE Adria_00200 PmId PMID 9209071: Cloning and characterization of the Streptomyces peucetius dnmZUV genes encoding three enzymes required for biosynthesis of the daunorubicin precursor thymidine diphospho-L-daunosamine. (J Bacteriol. , 1997) PMID 10631513: A two-plasmid system for the glycosylation of polyketide antibiotics: bioconversion of epsilon-rhodomycinone to rhodomycin D. (Chem Biol. , 1999) PMID 9447597: Production of the antitumor drug epirubicin (4'-epidoxorubicin) and its precursor by a genetically engineered strain of Streptomyces peucetius. (Nat Biotechnol. , 1998) Curator's comment: Blast 5th, id47%, 5e-58 Streptomyces peucetius_dnmV thymidine diphospho-4-keto-2,3,6-trideoxyhexulose reductase [Adria_00200]NDP-hexose C-4 ketoreductase --- [PMID: 9209071](1997) dnmV: 4-keto基の還元 dnmV不活化mutant産物解析と相補による回復から、daunosamine生合成に関与することは確認されている。dTDP-4-ketodeoxyhexulose ketoreductase機能の割り当ては配列解析に基づく。 --- [PMID: 10631513](1999) 異種性ホストにおけるL-daunosamineの生合成と付着のための最少の情報は、dnmLMJVUTS genesによってコードされる。 DnmVとavrE and eryBIV genesの産物は、DNR and DXRに由来する4'-epimeric anthr
- hedH (Heda_00220, AY196994 32368-31640, -): putative NDP-hexose N,N-dimethyltransferase. 2.3 modification addition of sugar moiety; EC 2.1.1.-
  note: orf11
  PMID 15271354: The hedamycin locus implicates a novel aromatic PKS priming mechanism. (Chem Biol. , 2004) Curator's comment: hedamycinの生合成gene clusterの報告。 hedH: N,N-di-Methyltransferase 配列解析のみ。Figure 2だとORFの向きが逆。 beta-D-angolosamine (3-dimethylamino-2,3,6-trideoxy-beta-D-arabino-hexopyranose)の生合成経路に割り当てられている。 参照しているのはvancomycin gene clusterでのdTDP-L-vancosamine生合成経路。 Related Reference ACC Q9ZGH6 NITE Pikro_00100 PmId PMID 9770448: A gene cluster for macrolide antibiotic biosynthesis in Streptomyces venezuelae: architecture of metabolic diversity. (Proc Natl Acad Sci U S A. , 1998) PMID 12119032: Expression, purification, and characterization of two N,N-dimethyltransferases, tylM1 and desVI, involved in the biosynthesis of mycaminose and desosamine. (Biochemistry. , 2002) Curator's comment: Blast 3rd, id54%, 1e-67 Streptomyces venezuelae_desVI N,N-dimethyltransferase --- [PMID: 9770448](1998) 12員環骨格を持つMethymycin and Neomethymycinと、14員環骨格を持つNarbomycin and Pikromycinの生合成で共有されるclusterの同定。 DesVI: N,N-Dimethyltransferase desI, desII, desIII, desIV, desV, desVI, and desVIII はdeoxysugar生合成を担う。 desVI のDeletion/replacement mutationにより、methymycin, neomethymycin, narbomycin, and pikromycinは非産生。それらのaglyconeである10-deoxymethynolide and narbonolideを蓄積。 --- [PMID: 12119032](2002)abstract N,N-dimethyltransferasesであるtylM1 and desVI の過剰発現、精製、触媒機能確認。 TylM1 and DesVI はhomodimeric proteinで、ほとんど同じ生化学的特性を持つ。
- hedG (Heda_00230, AY196994 33609-32374, -): putative oxidoreductase. 5.1 general function
  note: orf10
  PMID 15271354: The hedamycin locus implicates a novel aromatic PKS priming mechanism. (Chem Biol. , 2004) Curator's comment: hedamycinの生合成gene clusterの報告。 hedG: Monooxygenase 配列解析のみ。 FAD-dependent monooxygenaseに低い相同性あり。 HedG, HedRは、hedamycinのalkylating能力に関与するepoxideの形成で役割を果たすようだと提唱。 Related Reference ACC Q9AVE7 PmId Curator's comment: Blast 100th, id29%, 6e-23 Oryza sativa subsp. japonica (Rice)_ZEP Zeaxanthin epoxidase, chloroplastic(EC 1.14.13.90) 他の植物種から分離されたzeaxanthin epoxidaseと有意に高い相同性あり。 mutantでzeaxanthinのepoxidation機能が損なわれる。
- orfH3 (Heda_00240, AY196994 35231-33606, -): putative hydrolase. 5.1 general function
  note: orf9
  PMID 15271354: The hedamycin locus implicates a novel aromatic PKS priming mechanism. (Chem Biol. , 2004) Curator's comment: hedamycinの生合成gene clusterの報告。 orfH3: Transaminopeptidase 配列解析のみ。 S. lividansのtripeptidyl aminopeptidase (TAP)に強い相同性あり。 Related Reference ACC Q54410 PmId PMID 7487044: ( , ) Curator's comment: Blast 38th, id32%, 3e-42 Streptomyces lividans_tap Tripeptidyl aminopeptidase(EC 3.4.14.-) Tripeptidylaminopeptidase precursor tripeptidyl aminopeptidase (Tap) geneを抽出、過剰発現させた結果、産物は分子量55000の分泌タンパク質で、主要なN末分解活性を有していた。 また、相同性やlipases、 esterases、acyl transferases等を考慮し、active siteはputative serine残基であるといっている。(このserine残基はorfH3で保存されていない。) primer extensionで転写開始点の同定も合わせて行なっている。 Tap活性を欠いたmutant株でも普通に生育し、胞子形成することができる。
- hedF (Heda_00250, AY196994 35293-36270, +): putative acyl-ACP thioesterase. type II thioesterase non-acetate starter unit; 1.4 Other
  note: orf8
  PMID 15271354: The hedamycin locus implicates a novel aromatic PKS priming mechanism. (Chem Biol. , 2004) PMID 19942143: In vivo and in vitro analysis of the hedamycin polyketide synthase. (Chem Biol. , 2009) Curator's comment: [PMID:15271354](2004) hedamycinの生合成gene clusterの報告。 hedF: Acyltransferase --- [PMID:19942143](2009) hedF: acyl-ACP thioesterase HedSとhedFは上記cluster同定論文でstarter unit形成に関与すると考えられていたが、この論文で関係ないことが確認されている。 HedFは、校正メカニズムとしてacetyl-primed ACPsを加水分解するacyl-ACP thioestearasesであるDpsD and ZhuCのhomolog. Related Reference ACC Q9KHK3 NITE Enter_00120 PmId PMID 21531566: Policing starter unit selection of the enterocin type II polyketide synthase by the type II thioesterase EncL. (Bioorg Med Chem. , 2011) Curator's comment: Blast 7th, id51%, 2e-66 Streptomyces maritimus_encL Putative acyl transferase EncL encL mutantはwildと類似したレベルのenterocinを産生。 encABCNDを含んだplasmidを異種性発現すると、benzoate-primed polyketides wailupemycinsを産生。 8His-tagged EncLをE.coliで産生してin vitro実験に使用。 EncABC + malonyl-CoA でuncharacterized acetate primed polyketidesが産生されるが、この反応にEncLを加えるとこれらの産物が減る。 EncABCN + benzoyl-CoA, malonyl-CoA でbenzoate-primed wailupemycinsが産生されるが、この反応にEncLを加えるとこれらの産物が増える。 acetyl- and benzoyl-EncC に EncLを加えたときのholo-EncC, acetyl-EncC, and benzoyl-EncCの量をタイムコースで定量。 acetyl-EncCはEncLを加えて30秒後に枯渇。これに対応するholo-EncC増加あり。 benzoyl-EncCは相対的にゆっくり加水分解された。 これらの結果からEncLは、misprimed acetyl-ACP(EncC)を加水分解してEncCに戻すことにより正しいstarter unit benzoyl-ACP(EncC)が取り込まれ、enterocin合成が進むようにすると提唱。 ACC Q9F6D9 NITE R1128_00030
- hedE (Heda_00260, AY196994 36538-37497, +): cyclase/dehydratase/polyketide synthase acyl carrier protein subunit. 1st ring type II PKS; 1.1 PKS
  note: orf7
  domain order (lower case is inactive): ACP
  PMID 15271354: The hedamycin locus implicates a novel aromatic PKS priming mechanism. (Chem Biol. , 2004) PMID 19942143: In vivo and in vitro analysis of the hedamycin polyketide synthase. (Chem Biol. , 2009) Curator's comment: [PMID:15271354](2004) hedamycinの生合成gene clusterの報告。 hedE: Cyclase/dehyd. and ACP fusion --- [PMID:19942143](2009) hedE: bifunctional aromatase/acyl carrier protein HedEはACP and aromatase activityの両方を持つbifunctional proteinである。 aromatase domainは、minimal PKSの鎖長特異性を調節しうる。 hed KS-CLF, KRやHedEのACP domainだけを分離してplasmid構築、産物解析している。 ACP domainだけだと、C-9で還元されC7-C12 cyclizationを受けているdodecaketide (C-24) AD211aが検出されないので、ARO domainはC7-C12 cyclizationを担う。 act KS-CLF, KR + hedEは、act KS-CLF, ACP, KR + act AROと同じ産物を産生。 よってHedEはact産生におけるACPとAROを代替できる。 hed KS-CLFは他のACPとの組み合わせではpolyketideは検出されず、よって異種性ACPsに対する識別能力が他より高い。 ラベリング実験などから、hed KS-CLFはHedU(type I PKS)のACP domainからprimer unitを最初に受け取り、それからさらなる鎖延伸を触媒するためHedEと結合する、と提唱されている。
- hedD (Heda_00270, AY196994 38734-37469, -): polyketide synthase chain length factor subunit. type II PKS; 1.1 PKS
  note: orf6
  domain order (lower case is inactive): CLF
  PMID 15271354: The hedamycin locus implicates a novel aromatic PKS priming mechanism. (Chem Biol. , 2004) PMID 19942143: In vivo and in vitro analysis of the hedamycin polyketide synthase. (Chem Biol. , 2009) Curator's comment: [PMID:15271354](2004) hedamycinの生合成gene clusterの報告。 hedD: KS-beta --- [PMID:19942143](2009) hed genesやact genesでplasmid構築、産物解析している。 hed minimal PKSはdodecaketide synthaseだが、undecaketidesも合成できる。
- hedC (Heda_00280, AY196994 39999-38731, -): polyketide synthase beta-ketoacyl synthase subunit. type II PKS; 1.1 PKS
  note: orf5
  domain order (lower case is inactive): KS
  PMID 15271354: The hedamycin locus implicates a novel aromatic PKS priming mechanism. (Chem Biol. , 2004) PMID 19942143: In vivo and in vitro analysis of the hedamycin polyketide synthase. (Chem Biol. , 2009) Curator's comment: [PMID:15271354](2004) hedamycinの生合成gene clusterの報告。 hedC: KS-alpha hedC破壊株ではhedamycin非産生。 --- [PMID:19942143](2009) hed genesやact genesでplasmid構築、産物解析している。 hed minimal PKSはdodecaketide synthaseだが、undecaketidesも合成できる。 type I and type II ACPs両方のための特異性を持つ。 KSはHedU(type I PKS)の終末のACP domainから直接C6 primer unitを受け取り、引き続きHedE(type II PKS)のACP domainと相互作用し鎖伸長を行う。
- hedB (Heda_00290, AY196994 40439-41404, +): putative cyclase/dehydratase. 2nd ring; 3.4 other modification
  note: orf4
  PMID 15271354: The hedamycin locus implicates a novel aromatic PKS priming mechanism. (Chem Biol. , 2004) Curator's comment: hedamycinの生合成gene clusterの報告。 hedB: Cyclase 配列解析のみ。 Figure 2だとORFの向きが逆。 Related Reference ACC Q02057 NITE Actino_00220 PmId PMID 11851466: Genetic Contributions to Understanding Polyketide Synthases. (Chem Rev. , 1997) Curator's comment: Blast 4th, id54%, 4e-44 Streptomyces coelicolor_SCO5091 Cyclase [Actino_00220]cyclase/dehydratase_actIV(actIORF5) -- [Pubmed登録なし]Engineered Biosynthesis of Novel Polyketides: actVII and actIV Genes Encode Aromatase and Cyclase Enzymes, Respectively. J. Am. Chem. Soc., 1994, 116 (24), pp 10855-10859 act minimal PKS, KR(actIII ), actVII, actIV の様々な組み合わせのrecombinantsによって産生されたpolyketides構造を測定。 minimal PKS = SEK4 minimal PKS + act KR = mutactin minimal PKS + act KR + actVII = SEK34 minimal PKS + act KR + actVII + actIV = DMAC ActVII は1st carbocyclic ringの2つのdehydrationsを触媒することを担うaromataseとして機能する。 AcyIV は2つめのringを形成するための分子内aldol縮合を触媒するcyclase(aldolase)である。 ActVII homologsは、gra, fren, tcm, gris生合成clusterにある。 ActIV homologsは、gra, fren, gris生合成clusterにある。 -- [PMID:11851466](1997) 上記PMIDなし論文がRef採用されているレビュー。 ACC Q9X466 NITE Naphcy_00060 PmId PMID 10206788: Isolation and characterization of the naphthocyclinone gene cluster from Streptomyces arenae DSM 40737 and heterologous expression of the polyketide synthase genes. (Gene. , 1999) Curator's comment: Blast 9th, id57%, 4e-42 Streptomyces arenae__ncnE Cyclase [Naphcy_00060]cyclase/
- hedA (Heda_00300, AY196994 41609-42388, +): polyketide C-9 ketoreductase. 3.3 modification reduction
  note: orf3
  PMID 15271354: The hedamycin locus implicates a novel aromatic PKS priming mechanism. (Chem Biol. , 2004) PMID 19942143: In vivo and in vitro analysis of the hedamycin polyketide synthase. (Chem Biol. , 2009) PMID 21776967: Structural and biochemical studies of the hedamycin type II polyketide ketoreductase (HedKR): molecular basis of stereo- and regiospecificities. (Biochemistry. , 2011) Curator's comment: [PMID: 15271354](2004) hedamycinの生合成gene clusterの報告。 hedA: Keto reductase Figure 2だとORFの向きが逆。 --- [PMID: 19942143](2009) minimal PKS + KR etc.でplasmid構築、産物解析。 hedAをactKR(actIII)で置換可能なので、同じ機能が予測される。 hedAの除去は全く異なる産物特性を導き、通常のdodecaketideよりもundecaketide産生のほうが多い。 よって鎖長はC-9 KRであるHedAによっても影響される。 --- [PMID: 21776967](2011) abstract actKRとの比較によるhedKR(HedA)の詳細解析。
- orfH2 (Heda_00310, AY196994 44094-43426, -): putative TetR family transcriptional regulator. 4.1 transcriptional regulator
  note: orf2
  PMID 15271354: The hedamycin locus implicates a novel aromatic PKS priming mechanism. (Chem Biol. , 2004) Curator's comment: hedamycinの生合成gene clusterの報告。 orfH2: TetR-family regulatory protein 配列解析のみ。 tetR-familyのregulatory proteinsにわずかな相同性を示す。 Related Reference ACC Q9AJL5 NITE Virg_00370 PmId PMID 11222601: Identification of the varR gene as a transcriptional regulator of virginiamycin S resistance in Streptomyces virginiae. (J Bacteriol. , 2001) Curator's comment: 123rd, id35%, 2e-06, N末部分hit Streptomyces virginiae_varR VarR S. virginiaeでのVirginiamycin S(VS)排出に関与する遺伝子の制御を行う。 VS存在依存に発現が上昇。 Family/Domain FD IPR001647, IPR004111 Curator's comment: [IPR001647] Transcription regulator, TetR-like, DNA-binding, bacterial/archaeal (Domain) [IPR004111] Tetracycline transcriptional regulator, TetR, C-terminal (Domain)
- orfH1 (Heda_00320, AY196994 44086-45603, +): putative drug resistance transporter. 4.3 transport

PKS Type: TypeI modular, TypeII
Starter Unit: 2,4-hexadienyl-ACP
Chain Length: 12
Sugar Unit: alpha-L-N,N-dimethylvancosamine, beta-D-angolosamine
Classification: Pluramycin
Activity: Antitumor
Composition: C41H50N2O11, Hedamycin

References
The hedamycin locus implicates a novel aromatic PKS priming mechanism. Bililign T, Hyun CG, Williams JS, Czisny AM, Thorson JS. Chem Biol. 11 (2004) 959-69, PMID 15271354
In vivo and in vitro analysis of the hedamycin polyketide synthase. Das A, Khosla C. Chem Biol. 16 (2009) 1197-207, PMID 19942143
Structural and biochemical studies of the hedamycin type II polyketide ketoreductase (HedKR): molecular basis of stereo- and regiospecificities. Javidpour P, Das A, Khosla C, Tsai SC. Biochemistry. 50 (2011) 7426-39, PMID 21776967